Pathway: L-histidine biosynthesis
Organism: Methanococcus voltae

Class: Amino-acid biosynthesis

Sub-pathway: L-histidine from 5-phospho-alpha-D-ribose 1-diphosphate
Step 4 of 9: 1-(5-phosphoribosyl)-5-[(5-phosphoribosylamino)methylideneamino] imidazole-4-carboxamide isomerase, gene hisA, UniProt P05325, EC 5.3.1.16
  1-(5-phospho-beta-D-ribosyl)-5-[(5-phospho-beta-D-ribosylamino)methylideneamino]imidazole-4-carboxamide = 5-[(5-phospho-1-deoxy-D-ribulos-1-ylimino)methylamino]-1-(5-phospho-beta-D-ribosyl)imidazole-4-carboxamide [RHEA:15469]
  Location: Cytoplasm
